# (S)-4-amino-5-oxopentanoate 4,5-aminomutase
KEGG reaction R02272

Equation
5-Aminolevulinate <=> (S)-4-Amino-5-oxopentanoate

Compounds
- 5-Aminolevulinate (C00430, C5H9NO3)
- (S)-4-Amino-5-oxopentanoate (C03741, C5H9NO3)

Substrate-product pairs
- 5-Aminolevulinate / (S)-4-Amino-5-oxopentanoate (RC00677)

Pathways
- Porphyrin metabolism (map00860)
- Metabolic pathways (map01100)
- Biosynthesis of secondary metabolites (map01110)
- Microbial metabolism in diverse environments (map01120)
- Biosynthesis of cofactors (map01240)

Modules
- Heme biosynthesis, plants and bacteria, glutamate => heme (M00121)
- Siroheme biosynthesis, glutamyl-tRNA => siroheme (M00846)
- Heme biosynthesis, bacteria, glutamyl-tRNA => coproporphyrin III => heme (M00926)

Enzymes
- glutamate-1-semialdehyde 2,1-aminomutase (EC 5.4.3.8)

Orthologs
- glutamate-1-semialdehyde 2,1-aminomutase (hemL, K01845): Arabidopsis GSA2, GSA1; E. coli hemL

Comment
- multi-step reaction
- intermediate [(S)-4,5-diaminopentanoate]

Cross-references
- RHEA: 14268
